Category: Mechanical Nociceptor, Piezo (Piezo)
Organism: Homo sapiens
Source: TCDB, family

Members (4):
- MDFI, MDFIC, PIEZO1, PIEZO2